Calcifediol
Gallus gallus, Comparative Toxicogenomics Database, MeSH D002112

Calcifediol results in increased activity of protein:
- VDR (PMID 21291553)
